# Thr_leader regulon

Organism: Vibrio salmonicida LFI1238
Source: RegPrecise 3
Regulator type: RNA regulatory element
Size: 3 genes in 1 operons
Method: comparative genomics reconstruction; positions are relative to the first gene's start codon

Regulated operons:
- thrA-thrB-thrC. Element: ATTATCAGCTCAATG... at -229 (score 51). Genes: thrA (VSAL_I2556): Aspartokinase (EC 2.7.2.4) / Homoserine dehydrogenase (EC 1.1.1.3); thrB (VSAL_I2555): Homoserine kinase (EC 2.7.1.39); thrC (VSAL_I2554): Threonine synthase (EC 4.2.3.1).

Biological process: Threonine biosynthesis
Regulator family: RF00506
Regulog: Thr_leader - Vibrionales
